Vasopressins
Cavia, Comparative Toxicogenomics Database, MeSH D014667

Effects on cell and tissue processes:
- Vasopressins results in increased vasoconstriction, in Basilar Artery (PMID 1436655)
